protein CASC3
KEGG ortholog K14323
Symbol: CASC3, MLN51

Pathways
Nucleocytoplasmic transport (map03013)
mRNA surveillance pathway (map03015)
Spliceosome (map03040)

Functional classification
KEGG Orthology (KO) > Brite Hierarchies > Protein families: genetic information processing > Messenger RNA biogenesis
Messenger RNA biogenesis > Eukaryotic type > mRNA surveillance and transport factors > Transport factors > EJC complex

Genes in model organisms
Homo sapiens (human): CASC3
Mus musculus (house mouse): Casc3
Drosophila melanogaster (fruit fly): btz
Caenorhabditis elegans (nematode): casc-3
Rattus norvegicus (rat): Casc3
Danio rerio (zebrafish): casc3

Cross-references
TC: 3.A.18.1

References
Degot S et al. Association of the breast cancer protein MLN51 with the exon junction complex via its speckle localizer and RNA binding module. J Biol Chem 279:33702-15 (2004) doi:10.1074/jbc.M402754200
Macchi P et al. Barentsz, a new component of the Staufen-containing ribonucleoprotein particles in mammalian cells, interacts with Staufen in an RNA-dependent manner. J Neurosci 23:5778-88 (2003) doi:10.1523/JNEUROSCI.23-13-05778.2003
